Organism: Homo sapiens

Regulation collected from pathway and interaction resources:
- FOXP3 (Forkhead box protein P3) regulates transcription of [this gene product] [HTRIdb; PMID 20554955]
- Phosphorylation at Ser196 by PIM1 [PhosphoSite, REACH, Sparser; PMID 34253692]
- Binding partners, no direction known: BMI1 [HINT, HPRD, InnateDB, IntAct, SPIKE; PMID 10825164, 17332741, 19636380, 20543829, 20601937, 21282530, 26496610, 33961781, 34316702, 24457600]; CALCOCO2 [HuRI, IntAct; PMID 25416956, 32296183]; CBX4 [HINT, IntAct, SPIKE; PMID 17332741, 26496610]; EEF1G [HPRD, SPIKE; PMID 16169070]; FSD2 [HuRI, IntAct; PMID 25416956, 32296183]; GPRASP2 [HuRI, IntAct; PMID 25416956, 32296183]; HAP1 [HPRD, SPIKE; PMID 16169070, 16713569]; HMBOX1 [HuRI, IntAct; PMID 25416956, 32296183]; KAT5 [HINT, HPRD, Lit-BM-17, SPIKE; PMID 22094252, 16169070]; KAT7 [HPRD, SPIKE; PMID 16169070]; KCTD9 [HuRI, IntAct; PMID 25416956, 32296183]; KRT40 [HuRI, IntAct; PMID 25416956, 32296183]; LZTS2 [HuRI, IntAct; PMID 25416956, 32296183]; MID2 [HuRI, IntAct; PMID 25416956, 32296183]; MLLT1 [HINT, HPRD, Lit-BM-17; PMID 11313972, 15856011, 20431927]; MLLT3 [DIP, HINT, HPRD; PMID 23260655, 11313972, 11439343]; PCGF1 [HINT, IntAct; PMID 21282530, 27505670, 33961781]; PCGF2 [HINT, IntAct; PMID 19636380, 21282530, 33961781]; PCGF5 [HINT, IntAct; PMID 21282530, 26496610]; PCGF6 [HINT, IntAct; PMID 21282530, 33961781]; PHC1 [HINT, IntAct, SPIKE; PMID 26496610, 33961781, 17332741]; PHC2 [HINT, IntAct, SPIKE; PMID 19636380, 17332741, 25416956]; PNMA2 [HuRI, IntAct; PMID 25416956, 32296183]; RING1 [HINT, HPRD, HuRI, IntAct, Lit-BM-17; PMID 10825164, 21282530, 26496610, 25416956, 32296183, 27705803]; RNF2 [DIP, HINT, InnateDB, IntAct, Lit-BM-17, SPIKE; PMID 18927235, 19636380, 21282530, 26496610, 24457600, 17332741, 22325352, 27705803]; SETDB1 [HPRD, SPIKE; PMID 16169070]; TFCP2 [HuRI, IntAct; PMID 25416956, 32296183]; TRAF2 [HuRI, IntAct; PMID 25416956, 32296183]; UNC119 [HPRD, SPIKE; PMID 16169070]; ZBTB14 [HuRI, IntAct; PMID 25416956, 32296183]

Intercellular roles and location: intracellular

Target: CBX8
Identifier: Q9HC52
Protein name: Chromobox protein homolog 8